Neuropilin and Tolloid-like (Neto)
Organism: Homo sapiens
Source: TCDB, family

Members (4):
- NETO1, NETO2, NRP1, NRP2